S-adenosyl-L-methionine:tetracenomycin-E O-methyltransferase
KEGG reaction R06703

[Equation]
Tetracenomycin E + S-Adenosyl-L-methionine <=> Tetracenomycin A2 + S-Adenosyl-L-homocysteine

[Compounds]
- S-Adenosyl-L-methionine (C00019, C15H22N6O5S)
- S-Adenosyl-L-homocysteine (C00021, C14H20N6O5S)
- Tetracenomycin E (C12370, C22H16O8)
- Tetracenomycin A2 (C12371, C23H18O8)

[Substrate-product pairs]
- S-Adenosyl-L-methionine / S-Adenosyl-L-homocysteine (RC00003)
- Tetracenomycin E / Tetracenomycin A2 (RC00460)

[Pathways]
- Biosynthesis of type II polyketide products (map01057)
- Metabolic pathways (map01100)
- Biosynthesis of secondary metabolites (map01110)

[Modules]
- Tetracenomycin C/8-demethyltetracenomycin C biosynthesis, tetracenomycin F2 => tetracenomycin C/8-demethyltetracenomycin C (M00783)

[Enzymes]
- (EC 2.1.1.-)

[Orthologs]
- O-methyltransferase (tcmP, elmP, K15971)

[Comment]
- O-methyltransferase, tcmP
